EC 6.3.2.B10: L-asparagine:L-amino acid ligase (BRENDA)
Reaction: L-asparagine + L-amino acid + ATP = L-asparaginyl-L-amino acid + ADP + phosphate
Class: Ligases > Forming carbon-nitrogen bonds > Acid—amino-acid ligases (peptide synthases)
Synonyms: plu1440

Protein:
- plu1440 (Q7N6U8); Photorhabdus luminescens, Photorhabdus luminescens laumondii TT01 [Kino 2010]

Substrates and products:
- synthesizes dipeptides containing L-asparagine at the N-terminus. Presence of ATP and Mg2+ are essential, ATP is hydrolized to ADP and phosphate. Enzyme is specific for L-amino acids; Photorhabdus luminescens, Photorhabdus luminescens laumondii TT01 [Kino 2010]
- ATP + L-asparagine + glycine -> ADP + phosphate + L-asparaginyl-glycine (product: in addition, L-asparaginyl-L-asparagine homo-dipeptide is detected); Photorhabdus luminescens, Photorhabdus luminescens laumondii TT01 [Kino 2010]
- ATP + L-asparagine + L-alanine -> ADP + phosphate + L-asparaginyl-L-alanine + L-asparaginyl-L-asparagine (product: in presence of both L-asparagine and L-alanine, equal amounts of L-asparaginyl-L-alanine + L-asparaginyl-L-asparagine are syntesized); Photorhabdus luminescens, Photorhabdus luminescens laumondii TT01 [Kino 2010]
- ATP + L-asparagine + L-asparagine -> ADP + phosphate + L-asparaginyl-L-asparagine (product: in addition, L-asparaginyl-L-asparagine homo-dipeptide is detected); Photorhabdus luminescens, Photorhabdus luminescens laumondii TT01 [Kino 2010]
- ATP + L-asparagine + L-cysteine -> ADP + phosphate + L-asparaginyl-L-cysteine (product: in addition, L-asparaginyl-L-asparagine homo-dipeptide is detected); Photorhabdus luminescens [Kino 2010]
- ATP + L-asparagine + L-glutamine -> ADP + phosphate + L-asparaginyl-L-glutamine (product: in addition, L-asparaginyl-L-asparagine homo-dipeptide is detected); Photorhabdus luminescens [Kino 2010]
- ATP + L-asparagine + L-tryptophan -> ADP + phosphate + L-asparaginyl-L-tryptophan (product: in addition, L-asparaginyl-L-asparagine homo-dipeptide is detected); Photorhabdus luminescens, Photorhabdus luminescens laumondii TT01 [Kino 2010]

pH optimum:
- 8 (assay at); Photorhabdus luminescens [Kino 2010]
- 9 (L-asparaginyl-L-phenylalanine synthesis); Photorhabdus luminescens [Kino 2010]

Temperature optimum:
- 30 °C (L-asparaginyl-L-phenylalanine synthesis); Photorhabdus luminescens [Kino 2010]

Names used:
- plu1440; Photorhabdus luminescens [Kino 2010]

References:
[Kino 2010] Kino, K.; Noguchi, A.; Arai, T.; Yagasaki, M. Identification and characterization of a novel L-amino acid ligase from Photorhabdus luminescens subsp. laumondii TT01 (2010), J. Biosci. Bioeng., 110, 39-41.